Organism: Salmonella heidelberg (strain SL476)

Member: Phospho-N-acetylmuramoyl-pentapeptide-transferase, gene mraY (SeHA_C0137), UniProt B4TJ84, EC 2.7.8.13
  UDP-N-acetyl-alpha-D-muramoyl-L-alanyl-gamma-D-glutamyl-meso-2,6-diaminopimeloyl-D-alanyl-D-alanine + di-trans,octa-cis-undecaprenyl phosphate = di-trans,octa-cis-undecaprenyl diphospho-N-acetyl-alpha-D-muramoyl-L-alanyl-D-glutamyl-meso-2,6-diaminopimeloyl-D-alanyl-D-alanine + UMP [RHEA:28386]
  Cofactors: Mg(2+)
  Location: Cell inner membrane; Multi-pass membrane protein
  Function: Catalyzes the initial step of the lipid cycle reactions in the biosynthesis of the cell wall peptidoglycan: transfers peptidoglycan precursor phospho-MurNAc-pentapeptide from UDP-MurNAc-pentapeptide onto the lipid carrier undecaprenyl phosphate, yielding undecaprenyl-pyrophosphoryl-MurNAc-pentapeptide, known as lipid I.
  Evidence for the pathway: by sequence model
Member: Biosynthetic peptidoglycan transglycosylase, gene mtgA (SeHA_C3623), UniProt B4TJQ1, EC 2.4.99.28
  [GlcNAc-(1->4)-Mur2Ac(oyl-L-Ala-gamma-D-Glu-L-Lys-D-Ala-D-Ala)](n)-di-trans,octa-cis-undecaprenyl diphosphate + beta-D-GlcNAc-(1->4)-Mur2Ac(oyl-L-Ala-gamma-D-Glu-L-Lys-D-Ala-D-Ala)-di-trans,octa-cis-undecaprenyl diphosphate = [GlcNAc-(1->4)-Mur2Ac(oyl-L-Ala-gamma-D-Glu-L-Lys-D-Ala-D-Ala)](n+1)-di-trans,octa-cis-undecaprenyl diphosphate + di-trans,octa-cis-undecaprenyl diphosphate + H(+) [RHEA:23708]
  Location: Cell inner membrane; Single-pass membrane protein
  Evidence for the pathway: by sequence model
Member: UDP-N-acetylglucosamine 1-carboxyvinyltransferase, gene murA (SeHA_C3604), UniProt B4TJ27, EC 2.5.1.7
  phosphoenolpyruvate + UDP-N-acetyl-alpha-D-glucosamine = UDP-N-acetyl-3-O-(1-carboxyvinyl)-alpha-D-glucosamine + phosphate [RHEA:18681]
  Location: Cytoplasm
  Evidence for the pathway: by sequence model
Member: UDP-N-acetylmuramate--L-alanine ligase, gene murC (SeHA_C0141), UniProt B4TJ88, EC 6.3.2.8
  UDP-N-acetyl-alpha-D-muramate + L-alanine + ATP = UDP-N-acetyl-alpha-D-muramoyl-L-alanine + ADP + phosphate + H(+) [RHEA:23372]
  Location: Cytoplasm
  Evidence for the pathway: by sequence model
Member: UDP-N-acetylglucosamine--N-acetylmuramyl-(pentapeptide) pyrophosphoryl-undecaprenol N-acetylglucosamine transferase, gene murG (SeHA_C0140), UniProt B4TJ87, EC 2.4.1.227
  di-trans,octa-cis-undecaprenyl diphospho-N-acetyl-alpha-D-muramoyl-L-alanyl-D-glutamyl-meso-2,6-diaminopimeloyl-D-alanyl-D-alanine + UDP-N-acetyl-alpha-D-glucosamine = di-trans,octa-cis-undecaprenyl diphospho-[N-acetyl-alpha-D-glucosaminyl-(1->4)]-N-acetyl-alpha-D-muramoyl-L-alanyl-D-glutamyl-meso-2,6-diaminopimeloyl-D-alanyl-D-alanine + UDP + H(+) [RHEA:31227]
  Location: Cell inner membrane; Peripheral membrane protein; Cytoplasmic side
  Evidence for the pathway: by sequence model

Pathway: peptidoglycan biosynthesis (cell wall biogenesis) in Salmonella heidelberg (strain SL476).
